Regulon: Lysine regulon
Organism: Lactobacillus sakei subsp. sakei 23K
Source: RegPrecise 3
Regulator type: RNA regulatory element
Size: 1 genes in 1 operons
Method: comparative genomics reconstruction; positions are relative to the first gene's start codon
Biological process: Lysine biosynthesis
Effector: Lysine
Regulator family: RF00168
Regulog: Lysine - Lactobacillaceae

Regulated operons:
Operon lysP
  Element: TAACAAGATAAGAGG... at -297 (score 107.6)
  lysP (LSA1817): Lysine-specific permease
